Organism: Cronobacter sakazakii (strain ATCC BAA-894) (Enterobacter sakazakii)

Member: Phosphate acyltransferase, gene plsX (ESA_02255), UniProt A7MFQ5, EC 2.3.1.274
  a fatty acyl-[ACP] + phosphate = an acyl phosphate + holo-[ACP] [RHEA:42292]
  Location: Cytoplasm
  Evidence for the pathway: by sequence model
Member: Glycerol-3-phosphate acyltransferase, gene plsY (ESA_00359), UniProt A7MJT5, EC 2.3.1.275
  an acyl phosphate + sn-glycerol 3-phosphate = a 1-acyl-sn-glycero-3-phosphate + phosphate [RHEA:34075]
  Location: Cell inner membrane; Multi-pass membrane protein
  Function: Catalyzes the transfer of an acyl group from acyl-phosphate (acyl-PO(4)) to glycerol-3-phosphate (G3P) to form lysophosphatidic acid (LPA). This enzyme utilizes acyl-phosphate as fatty acyl donor, but not acyl-CoA or acyl-ACP.
  Evidence for the pathway: by sequence model

Pathway: phospholipid metabolism (lipid metabolism) in Cronobacter sakazakii (strain ATCC BAA-894) (Enterobacter sakazakii).
